L-tryptophan biosynthesis in Lactococcus lactis subsp. cremoris (strain SK11)

Class: Amino-acid biosynthesis

Sub-pathway: L-tryptophan from chorismate
Step 2 of 5: Anthranilate phosphoribosyltransferase, gene trpD (LACR_1558), UniProt Q02YA8, EC 2.4.2.18
  N-(5-phospho-beta-D-ribosyl)anthranilate + diphosphate = 5-phospho-alpha-D-ribose 1-diphosphate + anthranilate [RHEA:11768]
  Cofactors: Mg(2+)
  Evidence for the pathway: by sequence model
Step 4 of 5: Indole-3-glycerol phosphate synthase, gene trpC (LACR_1552), UniProt Q02YB4, EC 4.1.1.48
  1-(2-carboxyphenylamino)-1-deoxy-D-ribulose 5-phosphate + H(+) = (1S,2R)-1-C-(indol-3-yl)glycerol 3-phosphate + CO2 + H2O [RHEA:23476]
  Evidence for the pathway: by sequence model
Step 5 of 5: Tryptophan synthase alpha chain, gene trpA (LACR_1548), UniProt Q02YB8, EC 4.2.1.20
  (1S,2R)-1-C-(indol-3-yl)glycerol 3-phosphate + L-serine = D-glyceraldehyde 3-phosphate + L-tryptophan + H2O [RHEA:10532]
  Function: The alpha subunit is responsible for the aldol cleavage of indoleglycerol phosphate to indole and glyceraldehyde 3-phosphate.
  Evidence for the pathway: by sequence model
Step 5 of 5: Tryptophan synthase beta chain, gene trpB (LACR_1549), UniProt Q02YB7, EC 4.2.1.20
  (1S,2R)-1-C-(indol-3-yl)glycerol 3-phosphate + L-serine = D-glyceraldehyde 3-phosphate + L-tryptophan + H2O [RHEA:10532]
  Cofactors: pyridoxal 5'-phosphate
  Function: The beta subunit is responsible for the synthesis of L-tryptophan from indole and L-serine.
  Evidence for the pathway: by sequence model
